NrdR regulon
Synechococcus sp. WH 8102, RegPrecise 3

Biological process: Deoxyribonucleotide biosynthesis
Effector: Deoxyribonucleotides
Regulator family: NrdR
Regulator locus tag: SYNW1984
Regulog: NrdR - Cyanobacteria
Regulator type: Transcription factor
Regulation mode: repressor
Size: 1 genes in 1 operons
Method: comparative genomics reconstruction; positions are relative to the first gene's start codon

Regulated operons:
- nrdJ. Sites: ACACTGCCAATGGTGG at -81 (score 4.9); cCcCcATCtgTgGcGT at -47 (score 3.4). Genes: nrdJ (SYNW1147): ribonucleotide reductase (Class II).
